Curated chemical-gene interactions, Comparative Toxicogenomics Database
Organism: Homo sapiens

Interactions in context:
- the compound binds to and results in increased activity of AR protein (PMID 33049310)
- [the compound co-treated with Diphenylamine co-treated with phosalone co-treated with Captan co-treated with N-dichlorofluoromethylthio-N',N'-dimethyl-N-p-tolylsulfamide] results in increased expression of CYP3A4 mRNA (PMID 25028461)
- the compound binds to and results in increased activity of ESR1 protein (PMID 33049310)
- the compound binds to and results in increased activity of ESR2 protein (PMID 33049310)
- GSTT1 gene mutant form results in increased susceptibility to the compound (PMID 30446643)
- the compound binds to and results in increased activity of NR1I2 protein (PMID 33049310)
- [the compound co-treated with Diphenylamine co-treated with phosalone co-treated with Captan co-treated with N-dichlorofluoromethylthio-N',N'-dimethyl-N-p-tolylsulfamide] results in increased activity of NR1I2 protein (PMID 25028461)
- the compound binds to and results in increased activity of PPARG protein (PMID 33049310)

Effects on cell and tissue processes:
- the compound results in increased cellular response to DNA damage stimulus, in HCT116 Cells (PMID 19591892)
- the compound results in decreased cytoplasm protein quality control by the ubiquitin-proteasome system, in Cell Line, Tumor (PMID 23988235)
- the compound results in increased negative regulation of cell population proliferation, in HEK293 Cells (PMID 29555536)
- GSTT1 gene mutant form promotes the reaction [the compound results in increased positive regulation of cell death], in Pluripotent Stem Cells, Insulin-Secreting Cells, Cells, Cultured (PMID 30446643)
- the compound results in increased positive regulation of cell death, in Pluripotent Stem Cells, Insulin-Secreting Cells, Cells, Cultured (PMID 30446643)
- GSTT1 gene mutant form promotes the reaction [the compound results in increased positive regulation of neuron death], in Pluripotent Stem Cells, Dopaminergic Neurons, Cells, Cultured (PMID 30446643)
- the compound results in increased positive regulation of neuron death, in Pluripotent Stem Cells, Dopaminergic Neurons, Cells, Cultured (PMID 30446643)

Compound: Omite (MeSH C002771)
